Organism: Homo sapiens

Regulation collected from pathway and interaction resources:
- AR (Androgen receptor) regulates transcription of [this gene product] [HTRIdb; PMID 20610535]
- FOXP3 (Forkhead box protein P3) regulates transcription of [this gene product] [HTRIdb; PMID 20554955]

Intercellular roles and location: intracellular, transmembrane, transmembrane predicted

Target: CEP120
Identifier: Q8N960
Protein name: Centrosomal protein of 120 kDa